MNXR194652: reaction in the MetaNetX namespace

Reaction: S-adenosyl-L-homocysteine (MNXM1102167) + (4E,8E)-10-(4-hydroxy-6-methoxy-7-methyl-3-oxo-1,3-dihydro-2-benzofuran-5-yl)-4,8-dimethyldeca-4,8-dienoate (MNXM1128687) + H(+) (MNXM1) = (4E,8E)-10-(4,6-dihydroxy-7-methyl-3-oxo-1,3-dihydro-2-benzofuran-5-yl)-4,8-dimethyldeca-4,8-dienoate (MNXM1128686) + S-adenosyl-L-methionine (MNXM1363767)
Mass and charge balanced.
Compounds:
- S-adenosyl-L-homocysteine (MNXM1102167; chebi:57856), C14H20N6O5S, charge 0, SMILES NC1=NC=NC2=C1N=CN2[C@@H]1O[C@H](CSCC[C@H]([NH3+])C(=O)[O-])[C@@H](O)[C@H]1O
- (4E,8E)-10-(4-hydroxy-6-methoxy-7-methyl-3-oxo-1,3-dihydro-2-benzofuran-5-yl)-4,8-dimethyldeca-4,8-dienoate (MNXM1128687; chebi:167390), C22H27O6, charge -1, SMILES COC1=C(C/C=C(\C)CC/C=C(\C)CCC(=O)[O-])C(O)=C2C(=O)OCC2=C1C
- H(+) (MNXM1; mnx:PROTON), H, charge 1, SMILES [H+]
- (4E,8E)-10-(4,6-dihydroxy-7-methyl-3-oxo-1,3-dihydro-2-benzofuran-5-yl)-4,8-dimethyldeca-4,8-dienoate (MNXM1128686; chebi:167389), C21H25O6, charge -1, SMILES CC1=C2COC(=O)C2=C(O)C(C/C=C(\C)CC/C=C(\C)CCC(=O)[O-])=C1O
- S-adenosyl-L-methionine (MNXM1363767; chebi:59789), C15H23N6O5S, charge 1, SMILES C[S+](CC[C@H]([NH3+])C(=O)[O-])C[C@H]1O[C@@H](N2C=NC3=C2N=CN=C3N)[C@H](O)[C@@H]1O

The same reaction in each source database:
- Rhea 66696: (4E,8E)-10-(4,6-dihydroxy-7-methyl-3-oxo-1,3-dihydro-2-benzofuran-5-yl)-4,8-dimethyldeca-4,8-dienoate + S-adenosyl-L-methionine = (4E,8E)-10-(4-hydroxy-6-methoxy-7-methyl-3-oxo-1,3-dihydro-2-benzofuran-5-yl)-4,8-dimethyldeca-4,8-dienoate + S-adenosyl-L-homocysteine + H(+)
